Relations of Homo sapiens MCM6 in Comparative Toxicogenomics Database, through Pathway Commons
Gene-to-gene relations here were derived automatically, often by joining two papers through a shared chemical. They need not mean that one gene acts on the other.

MCM6 has its expression controlled by NOG [PMID 27188386]; PIK3CA [PMID 20453058]; TP53 [PMID 15016801].
MCM6 has its state changed by AQP7 [PMID 11972053, 32406909]; AQP9 [PMID 11972053, 19341753, 32406909]; AS3MT [PMID 28537708, 32406909]; CTSL [PMID 23968587, 32406909]; GSTO1 [PMID 16930657, 32406909]; OGA; PNP [PMID 12928150, 19248796, 32406909]; SLCO1B1 [PMID 16479312, 32406909].
MCM6 is affected by 17beta-estradiol [PMID 16474171, 17622325, 19167446]; 2,4,6-tribromophenol [PMID 31675489]; 2,4-dibromophenyl 2,4,6-tribromophenyl ether [PMID 31675489]; 2-(2-amino-3-methoxyphenyl)chromen-4-one [PMID 14516785]; 2-palmitoylglycerol [PMID 37199045]; 3,3',5,5'-tetrabromobisphenol A [PMID 31675489]; 5-fluorouracil; Arsenic Trioxide [PMID 19364129]; Atropine [PMID 17390078]; Copper [PMID 20971185, 30911355]; Dasatinib [PMID 20579391]; Delta(9)-tetrahydrocannabinol [PMID 18454173]; Enterolactone [PMID 19167446]; FR900359 [PMID 37730182]; GW 3965 [PMID 31437187]; GW 4064 [PMID 31437187]; Glyphosate [PMID 31295307]; N(alpha)-methyl-L-tryptophan [PMID 31054353]; Nonylphenol [PMID 33516137]; PhIP [PMID 16120219]; Resveratrol [PMID 15767336, 19167446]; acrolein [PMID 32699268]; aflatoxin B1 [PMID 15890375, 19770486, 21641981, 22100608, 23630614, 25378103]; all-trans-retinoic acid [PMID 17098229, 33167477]; alpha-pinene [PMID 32699268].
MCM6 is affected by aristolochic acid A [PMID 33212167]; arsenite(3-) [PMID 32406909]; azathioprine [PMID 22623647]; benzo[a]pyrene [PMID 16120219, 19770486, 20064835, 21632981, 22228805, 27901495 and 2 more]; benzo[a]pyrene diol epoxide I [PMID 20382639]; bis(2-chloroethyl) sulfide [PMID 25102026]; bis(2-ethylhexyl) phthalate [PMID 31163220]; bisphenol A [PMID 16474171, 21786754, 25181051, 29275510, 30816183, 30903817 and 6 more]; butan-1-ol [PMID 29432896]; caffeine [PMID 35688186]; calcitriol [PMID 21592394]; calycosin [PMID 24455688]; cannabidiol [PMID 36519830]; carbamazepine [PMID 25979313]; chelator [PMID 30911355]; cobalt dichloride [PMID 19320972]; copper(II) oxide [PMID 22077320]; copper(II) sulfate [PMID 19549813]; coumarin [PMID 35688186]; coumestrol [PMID 19167446]; cryptolepine [PMID 16120219]; cyclosporin A [PMID 20106945, 21632981, 25562108]; dicrotophos [PMID 28302478]; dioxygen [PMID 26516004]; dorsomorphin [PMID 27188386].
MCM6 is affected by enzyme inhibitor [PMID 23301498]; etoposide [PMID 16120219]; folic acid [PMID 24657277]; genistein [PMID 16474171]; ivermectin [PMID 32959892]; lithium chloride [PMID 17440966]; menadione [PMID 20044591]; methotrexate [PMID 17519396, 24657277]; methylmercury chloride [PMID 28001369]; nickel atom [PMID 25583101]; niclosamide [PMID 31398420, 36318118]; ozone [PMID 32699268]; parathion [PMID 17390078, 17622325]; phenobarbital [PMID 19159669]; phenylmercury acetate [PMID 26272509, 27188386]; piroxicam [PMID 21858171]; polychlorobiphenyl [PMID 16474171]; quercetin [PMID 23727915, 35688186]; silver(1+) nitrate [PMID 22831968]; sodium arsenite [PMID 28595984, 34032870]; sunitinib [PMID 31533062]; tamoxifen [PMID 17098229]; temozolomide [PMID 31758290]; tert-butyl hydroperoxide [PMID 15336504]; testosterone [PMID 21592394].
MCM6 is affected by thapsigargin [PMID 22378314]; troglitazone [PMID 19140230]; tunicamycin [PMID 22378314]; urethane [PMID 28818685]; valproic acid [PMID 28001369]; volatile organic compound [PMID 32699268]; zoledronic acid [PMID 24714768].
MCM6 is in a complex with G3BP1.